Possible Homo sapiens genes, matched automatically to the figure's text: KEAP1, HMOX1, NQO1, GCLC, GSTM2, GSTM4, GSTM3, GSTM1, GSTA1, ABCC1, NANOG, SHH
Possible Mus musculus genes, matched automatically to the figure's text: Keap1, Hmox1, Nqo1, Gclc, Gstm2, Gstm4, Gstm3, Gstm1, Gsta1, 106821731, Abcc1, Nanog, Shh

Caption: Nrf2 signaling pathway activation by ROS and induction of target genes. Under physiological conditions, NRF2 bound to KEAP1 is ubiquitylated and degraded in the proteasome. In response to ROS and various other stress factors, KEAP1 is released from NRF2, leading to its stabilization and translocation into the nucleus. Target gene expression is induced upon binding of NRF2 to AREs (antioxidant response element) in the promoters of target genes. Target genes comprise genes coding for the cell’s antioxidative equipment, efflux pumps enabling drug resistance, stemness-regulating transcription factors, as well as SHH (modified from [,]).
Paper: Redox-Regulation in Cancer Stem Cells. Uwe Lendeckel, et al. Biomedicines. 2022 Oct;10(10):2413. PMC9598867, F2
Pathway figure: Redox-Regulation in Cancer Stem Cells
